# Benzquinamide (USAN)
KEGG drug D00243

## Properties
- Formula: C22H32N2O5
- Exact mass: 404.2311
- Mol weight: 404.50

## Efficacy
- Anti-emetic

## Cross-references
- CAS: 63-12-7
- PubChem: 7847309
- LigandBox: D00243
- NIKKAJI: J4.826G
